MNXR129514: beta-lactamase

Reaction: talampicillin (MNXM726647) + H2O (WATER) = Substituted beta-amino acid (MNXM740674)
Not balanced or not checked.
Compounds:
- talampicillin (MNXM726647; chebi:9391), C24H23N3O6S, charge 0, SMILES CC1(C)S[C@@H]2[C@H](NC(=O)[C@H](N)C3=CC=CC=C3)C(=O)N2[C@H]1C(=O)OC1OC(=O)C2=CC=CC=C21
- H2O (WATER; mnx:WATER), H2O, charge 0, SMILES [H]O[H]
- Substituted beta-amino acid (MNXM740674; sabiorkM:6865)
EC numbers: 3.5.2.6 (beta-lactamase)

The same reaction in each source database:
- SABIO-RK 10205: H2O + Talampicillin = Substituted beta-amino acid
